MNXR144785: generic acyl-coa of triacylglycerol assembly

Reaction: 52 cis-hexadec-7-enoyl-coa (MNXM1101257) + 22 tetradecanoyl-CoA (MNXM1104283) + 60 octadecanoyl-CoA (MNXM1104352) + 717 hexadecanoyl-CoA (MNXM1106160) + 149 (9Z)-octadecenoyl-CoA (MNXM1364155) = 1000 generic acyl-coa for triacylglycerols (MNXM11661)
Not balanced or not checked.

The same reaction in each source database:
- ModelSEED rxn12343 (generic acyl-coa of triacylglycerol assembly; ACYL-COA_TAG-ASSEMBLY-RXN): 0.717 Palmitoyl-CoA + 0.06 strcoa + 0.022 Myristoyl-CoA + 0.052 cis-hexadec-7-enoyl-coa + 0.149 cis-octadec-9-enoyl-coa = generic acyl-coa for triacylglycerols
